MNXR171963: reaction in the MetaNetX namespace

Reaction: 1-octadecanoyl-2-(15-hydroperoxy-5Z,8Z,11Z,13E-eicosatetraenoyl)-sn-glycero-3-phosphoethanolamine = 1-octadecanoyl-2-(5Z,8Z,11Z,14Z)-eicosatetraenoyl-sn-glycero-3-phosphoethanolamine + O2
Mass and charge balanced.

The same reaction in each source database:
- Rhea 63268: 1-octadecanoyl-2-(5Z,8Z,11Z,14Z)-eicosatetraenoyl-sn-glycero-3-phosphoethanolamine + O2 = 1-octadecanoyl-2-(15-hydroperoxy-5Z,8Z,11Z,13E-eicosatetraenoyl)-sn-glycero-3-phosphoethanolamine
